Organism: Homo sapiens
Source: CORUM
Cell line: in vitro
Purification: enzymatic study
Reference: PMID 9705292

Subunits (4):
- PRIM1 (DNA primase subunit 1): DNA primase small subunit
- PRIM2 (DNA primase subunit 2): DNA primase large subunit
- POLA2 (DNA polymerase alpha 2, accessory subunit): DNA polymerase alpha subunit B
- POLA1 (DNA polymerase alpha 1, catalytic subunit): DNA polymerase alpha catalytic subunit

Complex: DNA polymerase alpha-primase complex
DNA polymerase alpha-primase can initiate DNA synthesis de novo and is essential for simian vacuolating virus 40 (SV40) DNA replication. (PMID:12220650; PMID:9705292)
Synonyms: DNA polymerase alpha
Functions: DNA binding; DNA replication origin binding; DNA-directed DNA polymerase activity; nucleus; DNA replication; DNA replication initiation
Drugs: Clofarabine (Cl-F-ara-A) (PMID: 1707752), cytarabine (PMID: 9815818), gemcitabine (PMID: 10755321) as well as fludarabine phosphate (PMID: 7681821) are potent inhibitors of the DNA polymerase alpha-primase complex.
